# C1b-C1x:O2b+*-*+C1y:C2b-C1y; C1b-C1y:*-C1y:C1b+C2c-C1x+C1z; C2b-C1y:*-C1x:C1b+C2c-C1x+C1z; C2b-C1y:*-C1y:C1b+C2c-C1x+C1z; C2c-C1z:*-C1z:C1a+C1b+C2b-C1a+C1b+C1y; C2c-C1z:*-C1z:C1a+C1b+C2b-C1a+C1y+C1y
KEGG reaction class RC02578 (atom-type changes at the reaction centre, the different atoms and the matched atoms)

Substrate-product pairs
* (+)-alpha-Santalene / 2-cis,6-cis-Farnesyl diphosphate
* trans,trans-Farnesyl diphosphate / (+)-alpha-Santalene

Reactions
* 2-cis,6-cis-Farnesyl diphosphate <=> (+)-alpha-Santalene + Diphosphate (R09608)
* trans,trans-Farnesyl diphosphate <=> (+)-alpha-Santalene + Diphosphate (R10733)
